MNXR196171: ditrans,dicis-pentaprenyl-diphosphate:isopentenyl-diphosphate pentaprenylcistransferase

Reaction: diphosphate (MNXM11) + di-trans,poly-cis-hexaprenyl diphosphate (MNXM1371147) + 3 H(+) (MNXM1) = ditrans,polycis-pentaprenyl diphosphate (MNXM7283) + isopentenyl diphosphate (MNXM83)
Mass and charge balanced.
EC numbers: 2.5.1.-; 2.5.1.31 (ditrans,polycis-undecaprenyl-diphosphate synthase [(2E,6E)-farnesyl-diphosphate specific])

The same reaction in each source database:
- ModelSEED rxn14333 (ditrans,dicis-pentaprenyl-diphosphate:isopentenyl-diphosphate pentaprenylcistransferase; R08749; ditrans,dicis-pentaprenyl-diphosphate:isopentenyl-diphosphate; ditrans,dicis-pentaprenyl-diphosphate:isopentenyl-diphosphatepentaprenylcistransferase): Isopentenyldiphosphate + ditrans,dicis-Pentaprenyl diphosphate = PPi + H+ + ditrans,tricis-Hexaprenyl diphosphate
- ModelSEED rxn33576 (ditrans,dicis-pentaprenyl-diphosphate:isopentenyl-diphosphate; ditrans,dicis-pentaprenyl-diphosphate:isopentenyl-diphosphate pentaprenylcistransferase; ditrans,dicis-pentaprenyl-diphosphate:isopentenyl-diphosphatepentaprenylcistransferase; rxn1015_p): Isopentenyldiphosphate + ditrans,dicis-Pentaprenyl diphosphate = PPi + H+ + ditrans,tricis-Hexaprenyl diphosphate
